EC 2.5.1.18: glutathione transferase (BRENDA) (part 8 of 27)

Protein in Rattus norvegicus: studied in [Morgenstern 1983, Morgenstern 1982, Morgenstern 1980, Friedberg 1979, Jakoby 1985, Habig 1981a, Jakoby 1977, Meyer 1985, Guthenberg 1985, Jensson 1985, Reddy 1984, Satoh 1985, Habig 1981b, Pattinson 1981, Guthenberg 1979, Reddy 1983a, Friedberg 1983, Shokeer 2010, Imaizumi 2011, Fabrini 2011, Dobritzsch 2020]; various isoenzymes [Robertson 1985]; male specific-pathogen-free Sprague Dawley [Alin 1985]; at least 7 forms [Ketterer 1982]; 3 isoenzymes: 1, 2.1, 2.2 [Kraus 1980]; recombinant [Misquitta 2005]; alpha class isozymes GSTA2-2, GSTA1-2 and GSTA1-1 [O'Sullivan 2006]; mu class isozyme M1-1, GST-M1-1 [Hearne 2006]; male sprague-dawley rats [Letelier 2006, Alander 2009, Letelier 2010]; theta class isozyme GST T2-2 [Griswold 2006]; Fischer-344 rats [Cannady 2006]; Gstm1 (P04905) [Torres-Rivera 2008a]; Gsta2 (P04903), Gsta3 (P04904) [Kurtovic 2008a, Kurtovic 2008b]; Mgst1 (P08011) [Busenlehner 2007]; isozymes GSTA1-1, GSTM1-1, and GSTP1-1 [Appiah-Opong 2009]; Gstm2 (P08010) [Heydel 2019]
Reaction and mechanism in Rattus norvegicus: RX + glutathione = HX + R-S-glutathione (mechanism) [Jakoby 1977]
Natural substrates and products in Rattus norvegicus: RX + glutathione -> HX + R-S-glutathione (may be involved in preventing lipid peroxidation) [Morgenstern 1983]; RX + glutathione -> HX + R-S-glutathione (participates in detoxification) [Morgenstern 1982, Jakoby 1985, Jakoby 1977]; RX + glutathione -> HX + R-S-glutathione (microsomal enzyme is likely to be involved in drug metabolism) [Morgenstern 1980]; RX + glutathione -> HX + R-S-glutathione (first step in mercapturic acid synthesis) [Jakoby 1985, Habig 1981a, Jakoby 1977]; RX + glutathione -> HX + R-S-glutathione (detoxification of products of oxidative metabolism, e.g. 4-hydroxyalkenals, epoxides, organic hydroperoxides) [Alin 1985]; RX + glutathione -> HX + R-S-glutathione (biotransformation and detoxification of electrophilic xenobiotics) [Guthenberg 1985]; RX + glutathione -> HX + R-S-glutathione (detoxification of electrophilic products of cytochrome P-450-dependent reactions, toxic catabolite of heme, bilirubin is bound and thereby neutralized) [Ketterer 1982]; glutathione transferases from rat liver are able to conjugate GSH to many hydrophobic toxic compounds. Small and hydrophilic disulfides like cystine, cystamine and dithioethanol, and hydrophilic alkylating compounds like iodoacetate, are no substrates of this enzyme. Omega class GST and a peculiar lens GST display a moderate thiol transferase activity with dithioethanol [Fabrini 2011]
Substrates and products in Rattus norvegicus: glutathione + 1,2-dichloro-4-nitrobenzene -> ? [Morgenstern 1983, Morgenstern 1982, Habig 1981a, Jakoby 1977, Robertson 1985, Alin 1985, Guthenberg 1985, Reddy 1984, Satoh 1985, Pattinson 1981, Reddy 1983a, Friedberg 1983, Kraus 1980]; glutathione + 1-chloro-2,4-dinitrobenzene -> S-2,4-dinitrophenylglutathione + HCl [Morgenstern 1983, Morgenstern 1982, Morgenstern 1980, Friedberg 1979, Habig 1981a, Jakoby 1977, Meyer 1985, Alin 1985, Guthenberg 1985, Jensson 1985, Reddy 1984, Satoh 1985, Pattinson 1981, Ketterer 1982, Guthenberg 1979, Reddy 1983a, Kraus 1980]; glutathione + cumene hydroperoxide -> ? [Morgenstern 1983, Robertson 1985, Alin 1985, Reddy 1984, Reddy 1983a]; RX + glutathione -> HX + R-S-glutathione (RX: R: aliphatic, aromatic or heterocyclic, X: sulfate, nitrite or halide, enzyme also catalyzes: the addition of aliphatic epoxides and arene oxides to glutathione, the reduction of polyol nitrate by glutathione to polyol and nitrite, certain isomerization reactions and disulfide interchange) [Morgenstern 1983, Morgenstern 1982, Morgenstern 1980, Meyer 1985, Alin 1985, Guthenberg 1985, Reddy 1984, Pattinson 1981, Friedberg 1983]; no substrate: bromosulfophthalein [Morgenstern 1982]; no substrate: 4-nitrobenzyl chloride [Morgenstern 1982]; no substrate: 1,2-epoxy-3-(4-nitrophenoxy)propane [Morgenstern 1982]; no substrate: trans-4-phenyl-3-buten-2-one [Morgenstern 1982, Meyer 1985]; no substrate: ethacrynic acid [Morgenstern 1982]; glutathione + 1,2-dichloro-4-nitrobenzene -> ? (at a low rate) [Morgenstern 1980]; glutathione + benzo[a]pyrene 4,5-oxide -> ? [Friedberg 1979]; specificity [Jakoby 1985, Alin 1985, Reddy 1984, Reddy 1983a, Friedberg 1983]; glutathione + 1,2-epoxy-3-(4-nitrophenoxy)propane -> ? (isoenzyme E) [Habig 1981a]; any compound bearing a sufficiently electrophilic atom may be attacked, reactions with C,S,N and O atoms are possible [Habig 1981a]; glutathione + 1,2-epoxy-3-(4-nitrophenoxy)propane -> ? [Jakoby 1977, Alin 1985, Guthenberg 1985, Reddy 1984, Reddy 1983a, Friedberg 1983, Kraus 1980]; glutathione + ethacrynic acid -> ? [Jakoby 1977, Alin 1985, Guthenberg 1985, Reddy 1984, Reddy 1983a, Griswold 2006]; glutathione + iodomethane -> ? [Jakoby 1977]; catalyzes the reaction of glutathione with a large number of compounds bearing an electrophilic carbon to form the corresponding thioether [Jakoby 1977]; isomerization of DELTA5- to DELTA4- unsaturated 3-keto steroids [Jakoby 1977]; RSSR + glutathione -> glutathione-SSR + R-SH [Jakoby 1977]
Substrates and products in Rattus norvegicus: glutathione + anti-benzo(a)pyrene-7,8-dihydrodiol-9,10-epoxide -> ? [Robertson 1985, Meyer 1985]; glutathione + 4-nitrophenyl acetate -> ? [Alin 1985, Reddy 1984, Reddy 1983a]; glutathione + androst-5-ene-3,17-dione -> ? [Alin 1985, Reddy 1984]; glutathione + trans-4-phenyl-3-buten-2-one -> ? [Alin 1985, Guthenberg 1985, Guthenberg 1979, Friedberg 1983, Kraus 1980]; glutathione + 4-nitrobenzyl chloride -> ? [Guthenberg 1985, Reddy 1984, Pattinson 1981, Reddy 1983a, Friedberg 1983]; glutathione + bromosulfophthalein -> ? [Guthenberg 1985, Reddy 1984]; glutathione + 4-nitropyridine -> ? [Reddy 1984]; glutathione + linoleic acid hydroperoxide -> ? [Reddy 1984]; glutathione + tert-butyl hydroperoxide -> ? [Reddy 1984]; assays for differentiation of glutathione S-transferase isoenzymes from rat and human by different specific acitivities with selected substrates [Habig 1981b]; glutathione + trans-4-phenyl-3-buten-2-one -> ? (low activity) [Pattinson 1981]; glutathione + 3,4-dichloro-1-nitrobenzene -> ? [Guthenberg 1979]; glutathione + 1-chloro-2,4-dinitrobenzene -> S-2,4-dinitrophenylglutathione + HCl (best substrate) [Friedberg 1983]; glutathione transferase X: no reaction of menaphthyl sulfate with glutathione, potent in inactivation of tert-10,11-epoxy-r-8,tert-9-dihydroxy-8,9,10,11-tetrahydrobenz/a/anthracene [Friedberg 1983]; 1-chloro-2,4-dinitrobenzene + glutathione -> S-(2,4-dinitrophenyl)glutathione + HCl [Misquitta 2005, Fabrini 2011]; glutathione + 1-chloro-2,4-dinitrobenzene -> chloride + 2,4-dinitrophenyl-glutathione [O'Sullivan 2006, Letelier 2006, Cannady 2006, Dobritzsch 2020, Heydel 2019]; glutathione + 1-chloro-2,4-dinitrobenzene -> chloride + 2,4-dinitrophenyl-glutathione (i.e. CDNB) [Hearne 2006]; the wild-type dimeric form is not required for catalytic activity [Hearne 2006]; glutathione + 7-amino-4-chloromethyl coumarin -> ? (isozyme GSt T2-2 shows high activity) [Griswold 2006]; glutathione + cryptophycin 52 -> ? (conjugation with the R-stereoisomer) [Cannady 2006]; glutathione + cryptophycin 53 -> ? (conjugation with the S-stereoisomer) [Cannady 2006]; glutathione + 1-methyl-4-nitro-5-(4-nitrophenylthio)-1H-imidazole -> ? [Kurtovic 2008a]; glutathione + azathioprine -> 6-mercaptopurine + ? [Kurtovic 2008a]; glutathione + 1-chloro-2,4-dinitrobenzene -> S-(2,4-dinitrophenyl)glutathione + HCl [Busenlehner 2007, Kurtovic 2008b, Alander 2009, Shokeer 2010, Letelier 2010, Appiah-Opong 2009]; glutathione + 1,2-diiodoethane -> ? (best substrate) [Kurtovic 2008b]
Substrates and products in Rattus norvegicus: glutathione + 1,4-diiodobutane -> ? [Kurtovic 2008b]; glutathione + 1,6-diiodohexane -> ? [Kurtovic 2008b]; glutathione + 1,8-diiodooctane -> ? [Kurtovic 2008b]; glutathione + 1-iodohexane -> ? [Kurtovic 2008b]; glutathione + 3-iodopropylbenzene -> ? [Kurtovic 2008b]; MGST1 possesses glutathione transferase and peroxidase activity. Native MGST1 binds three GSH molecules per trimer but with different affinities for GSH, it possesses only one high affinity catalytically competent site per trimer, nanoelectrospray mass spectrometric analysis, overview [Alander 2009]; 1,2-epoxy-3-(4-nitrophenoxy)-propane + glutathione -> ? [Shokeer 2010]; 4-nitrobenzyl chloride + glutathione -> ? [Shokeer 2010]; 4-nitrophenethyl bromide + glutathione -> ? [Shokeer 2010]; allyl isothiocyanate + glutathione -> ? [Shokeer 2010]; benzyl isothiocyanate + glutathione -> ? [Shokeer 2010]; cumene hydroperoxide + glutathione -> ? [Shokeer 2010]; hydrogen peroxide + glutathione -> ? [Shokeer 2010]; iodobutane + glutathione -> ? [Shokeer 2010]; iodohexane + glutathione -> ? [Shokeer 2010]; iodomethane + glutathione -> ? [Shokeer 2010]; substrate specificity, overview. A major structural determinant of substrate recognition is the H-site, which binds the electrophile in proximity to the nucleophilic sulfur of the second substrate glutathione. H-site residue 234 has a key role in governing the activity and substrate selectivity profile of GST T1-1 [Shokeer 2010]; phenethyl isothiocyanate + glutathione -> ? [Shokeer 2010]; propyl isothiocyanate + glutathione -> ? [Shokeer 2010]; styrene oxide + glutathione -> ? [Shokeer 2010]; tertiary butyl hydroperoxide + glutathione -> ? [Shokeer 2010]; quantitative structure-activity relationship analyses, overview [Appiah-Opong 2009]
Metals and ions in Rattus norvegicus: KBr (KBr greatly influences the monomer-dimer equilibrium of the wildtype isozyme GST-M1-1) [Hearne 2006]
Activators (+) in Rattus norvegicus: N-ethylmaleimide (8fold) [Morgenstern 1980]; H2O2 (inhibits cytosolic GSTs and activates microsomal GSTs) [Letelier 2010]; iodoacetic acid [Fabrini 2011]
Inhibitors (-) in Rattus norvegicus: of seven major rat isoenzymes [Morgenstern 1983]; bromosulfophthalein [Robertson 1985, Alin 1985]; Triethyltin bromide [Robertson 1985, Alin 1985]; Cibacron blue [Alin 1985, Imaizumi 2011]; Hematin [Alin 1985]; indomethacin [Alin 1985]; Rose bengal [Alin 1985]; S-(4-Bromobenzyl)glutathione [Alin 1985]; sulfophthalein [Alin 1985]; Tributyltin acetate [Alin 1985]; Triphenyltin chloride [Alin 1985]; Indocyanine green (inhibition of transferase B is greater than inhibition of transferase AA) [Habig 1981b]; 2,3,5,6-tetrachloro-1,4-benzoquinone (i.e. TCBQ, inhibition of GSTA1-2 and GSTA1-1 by 70-80%, and GSTA2-2 by 25%, binds to cysteine residues of the enzyme, e.g. Cys17 of GSTA1-1, via a first reversible step to covalent binding, overview, Kitz-Wilson inactivation model) [O'Sullivan 2006]; dinitrophenyl-glutathione [O'Sullivan 2006]; S-hexyl-glutathione [O'Sullivan 2006]; ascorbate (ascorbate enhances the inhibitory effects of SH reagents, overview, inactivation of total cytosolic GST activity from liver by the oxygen radical-generating system Cu2+/ascorbate, two mechanisms: ROS-induced oxidation and non-specific Cu2+ binding to protein thiol groups) [Letelier 2006]; Cu2+ (inhibitory in either the absence or presence of ascorbate, inactivation of total cytosolic GST activity from liver by the oxygen radical-generating system Cu2+/ascorbate, two mechanisms: ROS-induced oxidation and non-specific Cu2+ binding to protein thiol groups, the inhibition is prevented by glutathione but not 1-chloro-2,4-dinitrobenzene, Cu2+ inhibition affects the Km for glutathione but not of 1-chloro-2,4-dinitrobenzene, overview) [Letelier 2006]; H2O2 (inactivation of cytosolic GST activity from liver) [Letelier 2006]; Mersalyl acid [Letelier 2006]; NEM [Letelier 2006]; S-(2,4-dinitrophenyl)glutathione (mixed-type inhibition by reaction product, complex inhibition pattern) [Alander 2009]; H2O2 (inhibits cytosolic GST by about 65% and activates microsomal GST to about 175%) [Letelier 2010]; presence of superoxide dismutase and catalase reduces the activity of the microsomal GST isozyme, but only catalase can reduce the activity of the cytosolic GST [Letelier 2010]; superoxide anion (generated by a Fe3+/ascorbate system, inhibits cytosolic GSTs and microsomal GSTs by 30% and 65%, respectively. Addition of 2 mM DTT fails to completely reverse microsomal GST inhibition elicited by Fe3+/ascorbate, recovering only about 10% of this activity, but it completely reverses the inhibitory effect of Fe3+/ascorbate on cytosolic GST activity) [Letelier 2010]
Inhibitors (-) in Rattus norvegicus: 1,4-pentadiene-3-one (curcumin derivative) [Appiah-Opong 2009]; 2,5-dibenzylidenecyclopentanone (curcumin derivative) [Appiah-Opong 2009]; 2,6-dibenzylidenecyclohexanone (curcumin derivative) [Appiah-Opong 2009]; curcumin [Appiah-Opong 2009]; construction of three series of curcumin derivatives, inhibitory potencies on GSt isozymes, overview [Appiah-Opong 2009]; ADP [Imaizumi 2011]; bongkrekic acid [Imaizumi 2011]; dithiothreitol [Imaizumi 2011]; no inhibition by EGTA and deferoxamine [Imaizumi 2011]; peroxynitrite [Imaizumi 2011]; S-hexylglutathione [Imaizumi 2011]; Tannic acid [Imaizumi 2011]; Al3+ (68% inhibition at 100 mg/kg for male rats, 24% inhibition at 172.5 mg/kg for female rats) [Dobritzsch 2020]; Pb2+ (55% inhibition at 0.1% (w/v)) [Dobritzsch 2020]; (+)-limonene oxide (about 85% inhibition at 0.1 mM) [Heydel 2019]; (-)-limonene oxide (about 15% inhibition at 0.1 mM) [Heydel 2019]; (R)-carvone (about 8% inhibition at 0.1 mM) [Heydel 2019]; 2,4,6-trichloroanisole (about 5% inhibition at 0.1 mM) [Heydel 2019]; 2-butanethiol (about 2% inhibition at 0.01 mM) [Heydel 2019]; beta-ionone (about 15% inhibition at 0.1 mM) [Heydel 2019]; cinnamaldehyde (about 60% inhibition at 0.1 mM) [Heydel 2019]; citral (about 25% inhibition at 0.1 mM) [Heydel 2019]; cyclohexanone (about 3% inhibition at 0.1 mM) [Heydel 2019]; Dimethyl sulfide (about 5% inhibition at 0.1 mM) [Heydel 2019]; geraniol (about 3% inhibition at 0.1 mM) [Heydel 2019]; geranyl acetate (about 5% inhibition at 0.01 mM) [Heydel 2019]; hexanoic acid (about 5% inhibition at 0.1 mM) [Heydel 2019]; limonene oxide (about 70% inhibition at 0.1 mM) [Heydel 2019]; mesityl oxide (about 5% inhibition at 0.1 mM) [Heydel 2019]; not inhibited by 6-methyl-5-hepten-2-one [Heydel 2019]; S-carvone (S-carvone inhibits 26% of the enzyme activity at 0.01 mM and 84% at 0.1 mM) [Heydel 2019]; trans-2-hexen-1-al (about 23% inhibition at 0.1 mM) [Heydel 2019]; trans-2-nonenal (about 23% inhibition at 0.01 mM) [Heydel 2019]; Vanillin (less than 10% inhibition at 0.1 mM) [Heydel 2019]
Ki in Rattus norvegicus: 0.003 mM for Indocyanine green (transferase B) [Habig 1981b]; 0.1 mM for Indocyanine green (transferase AA) [Habig 1981b]; inhibition kinetics [O'Sullivan 2006]; 0.0045 mM for Mersalyl acid (pH 6.5, 25°C) [Letelier 2006]; 0.2 mM for NEM (pH 6.5, 25°C) [Letelier 2006]
IC50 in Rattus norvegicus: 0.0051 mM for Cu2+ (pH 6.5, 25°C) [Letelier 2006]
KM in Rattus norvegicus: 0.0006 mM for glutathione (not activated) [Morgenstern 1980]; 0.001-0.002 mM for glutathione (activated with N-ethylmaleimide) [Morgenstern 1980]; 0.006 mM for 1-chloro-2,4-dinitrobenzene (not activated) [Morgenstern 1980]; 0.03 mM for 1-chloro-2,4-dinitrobenzene (activated with N-ethylmaleimide) [Morgenstern 1980]; 0.23 mM for glutathione [Reddy 1983a]; 0.94 mM for 1-chloro-2,4-dinitrobenzene [Reddy 1983a]; 0.3 mM for glutathione (transferase 1 and 2.2) [Kraus 1980]; 0.44 mM for 1-chloro-2,4-dinitrobenzene (transferase 2.2) [Kraus 1980]; 0.7 mM for 1-chloro-2,4-dinitrobenzene (transferase 1) [Kraus 1980]; 1.3 mM for 1-chloro-2,4-dinitrobenzene (transferase 2.1) [Kraus 1980]; 5.6 mM for glutathione (transferase 2.1) [Kraus 1980]; 0.28 mM for GSH (wild-type enzyme) [Misquitta 2005]; 0.63 mM for 1-chloro-2,4-dinitrobenzene (mutant enzyme Y9F) [Misquitta 2005]; 0.64 mM for 1-chloro-2,4-dinitrobenzene (mutant enzyme R131M) [Misquitta 2005]; 0.64 mM for 1-chloro-2,4-dinitrobenzene (mutant enzyme R131Q) [Misquitta 2005]; 0.79 mM for 1-chloro-2,4-dinitrobenzene (wild-type enzyme) [Misquitta 2005]; 0.8 mM for 1-chloro-2,4-dinitrobenzene (mutant enzyme R131E) [Misquitta 2005]; 0.82 mM for GSH (mutant enzyme R131Q) [Misquitta 2005]; 1 mM for GSH (mutant enzyme R131M) [Misquitta 2005]; 1.2 mM for GSH (mutant enzyme Y9F) [Misquitta 2005]; 2.1 mM for GSH (mutant enzyme R131E) [Misquitta 2005]; 0.019 mM for 1-chloro-2,4-dinitrobenzene (pH 6.5, 25°C, recombinant wild-type enzyme) [Hearne 2006]; 0.02 mM for 1-chloro-2,4-dinitrobenzene (pH 6.5, 25°C, recombinant mutant R77Q) [Hearne 2006]; 0.045 mM for 1-chloro-2,4-dinitrobenzene (pH 6.5, 25°C, recombinant mutant R77E) [Hearne 2006]; 0.052 mM for 1-chloro-2,4-dinitrobenzene (pH 6.5, 25°C, recombinant mutant D97R) [Hearne 2006]; 0.069 mM for glutathione (pH 6.5, 25°C, recombinant wild-type enzyme) [Hearne 2006]; 0.077 mM for 1-chloro-2,4-dinitrobenzene (pH 6.5, 25°C, recombinant mutant E100K) [Hearne 2006]; 0.088 mM for 1-chloro-2,4-dinitrobenzene (pH 6.5, 25°C, recombinant mutant D97K) [Hearne 2006]; 0.089 mM for glutathione (pH 6.5, 25°C, recombinant mutant R77Q) [Hearne 2006]; 0.096 mM for glutathione (pH 6.5, 25°C, recombinant mutant R77E) [Hearne 2006]; 0.23 mM for glutathione (pH 6.5, 25°C, recombinant mutant D97K) [Hearne 2006]; 0.36 mM for 1-chloro-2,4-dinitrobenzene (pH 6.5, 25°C, recombinant mutant N101D) [Hearne 2006]; 0.36 mM for 1-chloro-2,4-dinitrobenzene (pH 6.5, 25°C, recombinant mutant N101K) [Hearne 2006]
KM in Rattus norvegicus: 0.39 mM for glutathione (pH 6.5, 25°C, recombinant mutant N101D) [Hearne 2006]; 0.56 mM for glutathione (pH 6.5, 25°C, recombinant mutant D97R) [Hearne 2006]; 0.78 mM for glutathione (pH 6.5, 25°C, recombinant mutant E100R) [Hearne 2006]; 2.3 mM for glutathione (pH 6.5, 25°C, recombinant mutant E100K) [Hearne 2006]; 6.6 mM for glutathione (pH 6.5, 25°C, recombinant mutant N101K) [Hearne 2006]; Cu2+ effects on Km, overview [Letelier 2006]; 0.11 mM for 1-chloro-2,4-dinitrobenzene (pH 6.5, 25°C) [Letelier 2006]; 0.19 mM for glutathione (pH 6.5, 25°C) [Letelier 2006]; kinetics, single-enzyme Michaelis-Menten model [Cannady 2006]; single turnover stopped flow kinetics and equilibrium dialysis analysis of GSH biniding affinity and stoichiometry, dissociation constants, overview [Alander 2009]; kinetic analysis, overview [Shokeer 2010]; 0.05 mM for iodohexane (pH 8.0, 30°C, recombinant enzyme) [Shokeer 2010]; 0.36 mM for iodobutane (pH 8.0, 30°C, recombinant enzyme) [Shokeer 2010]; 1.89 mM for iodomethane (pH 8.0, 30°C, recombinant enzyme) [Shokeer 2010]; pseudo-first order kinetic constants, simplified Michaelis-Menten steady-state model for simulation of the overall dependence of the rate of product formationon either substrate or enzyme concentrations, with substrate 1-chloro-2,4-dinitrobenzene [Fabrini 2011]
kcat in Rattus norvegicus: 27 s-1 for 1-chloro-2,4-dinitrobenzene (isoenzyme 4-4, cofactor: glutathione) [Alin 1985]; 54 s-1 for 1-chloro-2,4-dinitrobenzene (isoenzyme 3-3, cofactor: glutathione) [Alin 1985]; 63 s-1 for 1-chloro-2,4-dinitrobenzene (isoenzyme 1-2, cofactor: glutathione) [Alin 1985]; 65 s-1 for 1-chloro-2,4-dinitrobenzene (isoenzyme 3-4, cofactor: glutathione) [Alin 1985]; 78 s-1 for 1-chloro-2,4-dinitrobenzene (isoenzyme 1-1, cofactor: glutathione) [Alin 1985]; 82 s-1 for 1-chloro-2,4-dinitrobenzene (isoenzyme 3-?, cofactor: glutathione) [Alin 1985]; 7.33 s-1 for glutathione [Reddy 1983a]; 0.215 s-1 for iodobutane (pH 8.0, 30°C, recombinant enzyme) [Shokeer 2010]; 3.52 s-1 for iodohexane (pH 8.0, 30°C, recombinant enzyme) [Shokeer 2010]; 349 s-1 for iodomethane (pH 8.0, 30°C, recombinant enzyme) [Shokeer 2010]
kcat/KM in Rattus norvegicus: 0.59 mM-1 s-1 for iodobutane (pH 8.0, 30°C, recombinant enzyme) [Shokeer 2010]; 69.8 mM-1 s-1 for iodohexane (pH 8.0, 30°C, recombinant enzyme) [Shokeer 2010]; 185 mM-1 s-1 for iodomethane (pH 8.0, 30°C, recombinant enzyme) [Shokeer 2010]
Specific activity in Rattus norvegicus: 0.00242 µmol/min/mg [Morgenstern 1983]; 30.9 µmol/min/mg [Morgenstern 1982]; 0.13 µmol/min/mg [Friedberg 1979]; 0.81 µmol/min/mg (isoenzyme B) [Habig 1981a]; 2 µmol/min/mg (isoenzyme C) [Habig 1981a]; 4.1 µmol/min/mg (isoenzyme A) [Habig 1981a]; 14 µmol/min/mg (isoenzyme AA) [Habig 1981a]; 29.2 µmol/min/mg (isoenzyme E) [Habig 1981a]; 16.7-64.1 µmol/min/mg (with 1-chloro-2,4-dinitrobenzene as substrate) [Alin 1985]; 130 µmol/min/mg [Guthenberg 1985]; 17-64 µmol/min/mg [Jensson 1985]; 0.12 µmol/min/mg (with cumene hydroperoxide as substrate) [Reddy 1984]; 0.18 µmol/min/mg (with 4-nitrophenyl acetate as substrate) [Reddy 1984]; 0.34 µmol/min/mg (with ethacrynic acid as substrate) [Reddy 1984]; 0.4 µmol/min/mg (with 1,2-epoxy-3-(4-nitrophenoxy)propane as substrate) [Reddy 1984]; 1.8 µmol/min/mg (with 1-chloro-2,4-dinitrobenzene as substrate) [Reddy 1984]; 0.922 µmol/min/mg (isoenzyme C) [Pattinson 1981]; 1.769 µmol/min/mg (isoenzyme A) [Pattinson 1981]; 13.8 µmol/min/mg (lung enzyme) [Guthenberg 1979]; 26.7 µmol/min/mg (liver enzyme) [Guthenberg 1979]; 10.83 µmol/min/mg [Reddy 1983a]; 2.7 µmol/min/mg (with 1,2-dichloro-4-nitrobenzene as substrate) [Friedberg 1983]; 21.5 µmol/min/mg (with 1-chloro-2,4-dinitrobenzene as substrate) [Friedberg 1983]; 0.01 µmol/min/mg (mutant enzyme R15Q) [Misquitta 2005]; 0.035 µmol/min/mg (mutant enzyme Y9T) [Misquitta 2005]; 0.5 µmol/min/mg (mutant enzyme Y9F) [Misquitta 2005]; 14.8 µmol/min/mg (mutant enzyme R131W) [Misquitta 2005]; 30.9 µmol/min/mg (mutant enzyme R131Q) [Misquitta 2005]; 37.1 µmol/min/mg (mutant enzyme R131M) [Misquitta 2005]; 61.5 µmol/min/mg (wild-type enzyme) [Misquitta 2005]; activities of wild-type and mutant isozymes GST T2-2, overview [Griswold 2006]; 0.119 µmol/min/mg [Cannady 2006]; 0.005 µmol/min/mg (isozyme GST A2-2, using azathioprine as a substrate) [Kurtovic 2008a]; 0.023 µmol/min/mg (isozyme GST A3-3, using azathioprine as a substrate) [Kurtovic 2008a]; 0.035 µmol/min/mg (isozyme GST A3-3, using 1-methyl-4-nitro-5-(4-nitrophenylthio)-1H-imidazole as a substrate) [Kurtovic 2008a]; 2.57 µmol/min/mg (isozyme GST A2-2, using 1-methyl-4-nitro-5-(4-nitrophenylthio)-1H-imidazole as a substrate) [Kurtovic 2008a]; 5.6 µmol/min/mg (wild type enzyme, using 1-chloro-2,4-dinitrobenzene as a substrate) [Busenlehner 2007]; 0.004 µmol/min/mg (using 3-iodopropylbenzene as substrate) [Kurtovic 2008b]; 0.019 µmol/min/mg (using 1,6-diiodohexane as substrate) [Kurtovic 2008b]; 0.11 µmol/min/mg (using 1,6-diiodohexane as substrate) [Kurtovic 2008b]
Specific activity in Rattus norvegicus: 0.11 µmol/min/mg (using 3-iodopropylbenzene as substrate) [Kurtovic 2008b]; 0.13 µmol/min/mg (using iodohexane as substrate) [Kurtovic 2008b]; 0.26 µmol/min/mg (using iodohexane as substrate) [Kurtovic 2008b]; 0.27 µmol/min/mg (using 1,4-diiodobutane as substrate) [Kurtovic 2008b]; 0.47 µmol/min/mg (using 1,4-diiodobutane as substrate) [Kurtovic 2008b]; 4.52 µmol/min/mg (using 1,2-diiodoethane as substrate) [Kurtovic 2008b]; 12.8 µmol/min/mg (using 1,2-diiodoethane as substrate) [Kurtovic 2008b]; substrate specificity of recombinant His-tagged enzyme, overview [Shokeer 2010]; 0.05 µmol/min/mg (microsomal isozyme in presence of catalase) [Letelier 2010]; 0.06 µmol/min/mg (microsomal isozyme in presence of superoxide dismutase) [Letelier 2010]; 0.075 µmol/min/mg (microsomal isozyme in presence of Fe3+/ascorbate) [Letelier 2010]; 0.139 µmol/min/mg (microsomal isozyme) [Letelier 2010]; 0.692 µmol/min/mg (cytosolic isozyme in presence of Fe3+/ascorbate) [Letelier 2010]; 0.702 µmol/min/mg (cytosolic isozyme in presence of catalase) [Letelier 2010]; 0.984 µmol/min/mg (cytosolic isozyme in presence of superoxide dismutase) [Letelier 2010]; 0.985 µmol/min/mg (cytosolic isozyme) [Letelier 2010]
Function in Rattus norvegicus: physiological function (role of mtMGST1 in the oxidant peroxynitrite-induced mitochondrial permeability transition, MPT, pore opening, peroxynitrite induces the swelling of mitoplasts (inner membranes including the matrix) as well as of the mitochondria. mtMGST1, ADP (an adenine nucleotide translocator),and cyclosporin A function as a MPT pore in peroxynitrite-induced swelling, in which the Ca2+ released by peroxynitrite might play an important role in the complex formation) [Imaizumi 2011]
Localisation in Rattus norvegicus: microsome [Morgenstern 1983, Morgenstern 1982, Morgenstern 1980, Busenlehner 2007, Alander 2009, Letelier 2010]; microsomal enzyme is clearly distinct from cytosolic [Morgenstern 1983, Morgenstern 1982, Morgenstern 1980]; endoplasmic reticulum (exposed on cytoplasmic surface) [Morgenstern 1980]; endoplasmic reticulum (highest activity in rough endoplasmic reticulum) [Friedberg 1979]; microsome (highest activity in rough endoplasmic reticulum) [Friedberg 1979]; cytosol [Robertson 1985, Alin 1985, Jensson 1985, Reddy 1984, Pattinson 1981, Guthenberg 1979, Reddy 1983a, Friedberg 1983, Letelier 2006, Cannady 2006, Torres-Rivera 2008a, Letelier 2010, Appiah-Opong 2009, Dobritzsch 2020]; mitochondrion [Kraus 1980]; cytosol (alpha class glutathione transferase) [O'Sullivan 2006]; membrane [Busenlehner 2007]; membrane (associated, MGST1) [Alander 2009]; membrane (integral) [Letelier 2010]; mitochondrial membrane (bound) [Imaizumi 2011]
Source tissue in Rattus norvegicus: liver [Morgenstern 1983, Morgenstern 1982, Morgenstern 1980, Friedberg 1979, Jakoby 1985, Habig 1981a, Robertson 1985, Alin 1985, Jensson 1985, Reddy 1984, Satoh 1985, Pattinson 1981, Guthenberg 1979, Reddy 1983a, Friedberg 1983, Kraus 1980, Letelier 2006, Busenlehner 2007, Alander 2009, Letelier 2010, Appiah-Opong 2009, Imaizumi 2011, Fabrini 2011]; placenta [Jakoby 1985, Satoh 1985]; lung [Robertson 1985, Satoh 1985, Guthenberg 1979]; different isoenzyme patterns in rat lung and liver [Robertson 1985]; epididymis [Meyer 1985]; hepatoma cell [Meyer 1985, Satoh 1985]; kidney [Meyer 1985, Satoh 1985]; liver (no activity in liver) [Meyer 1985]; skeletal muscle [Meyer 1985]; testis [Meyer 1985, Guthenberg 1985]; pancreas [Satoh 1985]; kidney (mainly alpha class glutathione transferase) [O'Sullivan 2006]; commercial preparation (liver enzyme) [Cannady 2006]; liver (commercial enzyme preparation) [Cannady 2006]; hepatocyte [Fabrini 2011]; lens [Fabrini 2011]; nasal mucosa [Heydel 2019]; olfactory epithelium [Heydel 2019]
Variants in Rattus norvegicus: construction of heterodimers (WT-Y9F, WT-Y9T, WT-R15Q, WT-R131M, WT-R131Q, and WT-R131E) by incubation of a mixture of wild-type and mutant enzyme at pH 7.5 in buffer containing 1,6-hexanediol, followed by dialysis against buffer lacking the organic solvent. The Vmax values of the resultant heterodimers are lower than expected for independent active sites. Mutation of an amino acid residue in one active site affects the activity in the other active site [Misquitta 2005]; R131M (mutant enzyme shows 60% of wild-type activity with 1-chloro-2,4-dinitrobenzene as substrate) [Misquitta 2005]; R131Q (mutant enzyme shows 50% of wild-type activity with 1-chloro-2,4-dinitrobenzene as substrate) [Misquitta 2005]; R131W (mutant enzyme shows 24% of wild-type activity with 1-chloro-2,4-dinitrobenzene as substrate) [Misquitta 2005]; R15Q (mutant enzyme shows 0.02% of wild-type activity with 1-chloro-2,4-dinitrobenzene as substrate) [Misquitta 2005]; Y9F (mutant enzyme shows 0.8% of wild-type activity with 1-chloro-2,4-dinitrobenzene as substrate. 4.3fold increase in KM-value for GSH compared to wild-type value, 1.3fold decrease in KM-value for 1-chloro-2,3-dinitrobenzene) [Misquitta 2005]; Y9T (mutant enzyme shows 0.06% of wild-type activity with 1-chloro-2,4-dinitrobenzene as substrate) [Misquitta 2005]; D97K (site-directed mutagenesis, the mutant shows reduced activity compared to the wild-type enzyme) [Hearne 2006]; D97R (site-directed mutagenesis, the mutant shows reduced activity compared to the wild-type enzyme) [Hearne 2006]; E100K (site-directed mutagenesis, the mutant shows reduced activity compared to the wild-type enzyme) [Hearne 2006]; E100R (site-directed mutagenesis, the mutant shows reduced activity compared to the wild-type enzyme) [Hearne 2006]; construction of the monomeric mutant isozyme M1, GST M1, by introducing point mutations in the electrostatic region of the subunit interface and residues Arg77, Asp97, Glu100, Asn101, the mutation leads to formation of monomers instead of dimers and partially reduced activity, at 3 M KBr GST M1 has a specific activity close to that of GST M1-1, overview [Hearne 2006]; N101D (site-directed mutagenesis, the mutant shows increased activity compared to the wild-type enzyme) [Hearne 2006]; N101K (site-directed mutagenesis, the mutant shows reduced activity compared to the wild-type enzyme) [Hearne 2006]; R77E (site-directed mutagenesis, the mutant shows increased activity compared to the wild-type enzyme) [Hearne 2006]

References:
[Morgenstern 1983] Morgenstern, R.; DePierre, J.W. Microsomal glutathione transferase. Purification in unactivated form and further characterization of the activation process, substrate specificity and amino acid composition (1983), Eur. J. Biochem., 134, 591-597.
[Morgenstern 1982] Morgenstern, R.; Guthenberg, C.; DePierre, J.W. Microsomal glutathione S-transferase. Purification, initial characterization and demonstration that it is not identical to the cytosolic glutathione S-transferases A, B and C (1982), Eur. J. Biochem., 128, 243-248.
[Morgenstern 1980] Morgenstern, R.; Meijer, J.; DePierre, J.W.; Ernster, L. Characterization of rat-liver microsomal glutathione S-transferase activity (1980), Eur. J. Biochem., 104, 167-174.
[Friedberg 1979] Friedberg, T.; Bentley, P.; Stasiecki, P.; Glatt, H.R.; Raphael, D.; Oesch, F. The identification, solubilization, and characterization of microsome-associated glutathione S-transferases (1979), J. Biol. Chem., 254, 12028-12033.
[Jakoby 1985] Jakoby, W.B. Glutathione transferases: an overview (1985), Methods Enzymol., 113, 495-499.
[Habig 1981a] Habig, W.H.; Jakoby, W.B. Glutathione S-transferases (rat and human) (1981), Methods Enzymol., 77, 218-231.
[Jakoby 1977] Jakoby, W.B.; Keen, J.H. A triple-threat in detoxification: the glutathione S-transferases (1977), Trends Biochem. Sci., 2, 229-231.
[Robertson 1985] Robertson, I.G.C.; Jensson, H.; Guthenberg, C.; Tahir, M.K.; Jernström, B.; Mannervik, B. Differences in the occurrence of glutathione transferase isoenzymes in rat lung and liver (1985), Biochem. Biophys. Res. Commun., 127, 80-86.
[Meyer 1985] Meyer, D.J.; Beale, D.; Tan, K.H.; Coles, B.; Ketterer, B. Glutathione transferases in primary rat hepatomas: the isolation of a form with GSH peroxidase activity (1985), FEBS Lett., 184, 139-143.
[Alin 1985] Alin, P.; Jensson, H.; Guthenberg, C.; Danielson, U.H.; Tahir, M.K.; Mannervik, B. Purification of major basic glutathione transferase isoenzymes from rat liver by use of affinity chromatography and fast protein liquid chromatofocusing (1985), Anal. Biochem., 146, 313-320.
[Guthenberg 1985] Guthenberg, C.; Alin, P.; Mannervik, B. Glutathione transferase from rat testis (1985), Methods Enzymol., 113, 507-510.
[Jensson 1985] Jensson, H.; Alin, P.; Mannervik, B. Glutathione transferase isoenzymes from rat liver cytosol (1985), Methods Enzymol., 113, 504-507.
[Reddy 1984] Reddy, C.C.; Li, N.Q.; Tu, C.P.D. Identification of a new glutathione S-transferase from rat liver cytosol (1984), Biochem. Biophys. Res. Commun., 121, 1014-1020.
[Satoh 1985] Satoh, K.; Kitahara, A.; Soma, Y.; Inaba, Y.; Hatayama, I.; Sata, K. Purification, induction, and distribution of placental glutathione transferase: a new marker enzyme for preneoplastic cells in the rat chemical hepatocarcinogenesis (1985), Proc. Natl. Acad. Sci. USA, 82, 3964-3968.
[Habig 1981b] Habig, W.H.; Jakoby, W.B. Assays for differentiation of glutathione S-transferases (1981), Methods Enzymol., 77, 398-405.
[Pattinson 1981] Pattinson, N. Purification by affinity chromatography of glutathione S-transferases A and C from rat liver cytosol (1981), Anal. Biochem., 115, 424-427.
[Ketterer 1982] Ketterer, B.; Beale, D.; Meyer, D. The structure and multiple functions of glutathione transferases (1982), Biochem. Soc. Trans., 10, 82-84.
[Guthenberg 1979] Guthenberg, C.; Mannervik, B. Purification of glutathione S-transferases from rat lung by affinity chromatography. Evidence for an enzyme form absent in rat liver (1979), Biochem. Biophys. Res. Commun., 86, 1304-1310.
[Reddy 1983a] Reddy, C.C.; Burgess, J.R.; Tu, C.P.D. Isolation and characterization of an anionic glutathione S-transferase from rat liver cytosol (1983), Biochem. Biophys. Res. Commun., 111, 840-846.
[Friedberg 1983] Friedberg, T.; Milbert, U.; Bentley, P.; Guenther, T.M.; Oesch, F. Purification and characterization of a new cytosolic glutathione S-transferase (glutathione S-transferase X) from rat liver (1983), Biochem. J., 215, 617-625.
[Kraus 1980] Kraus, P. Resolution, purification and some properties of three glutathione transferases from rat liver mitochondria (1980), Hoppe-Seyler's Z. Physiol. Chem., 361, 9-15.
[Misquitta 2005] Misquitta, S.A.; Colman, R.F. Communication between the two active sites of glutathione S-transferase A1-1, probed using wild-type-mutant heterodimers (2005), Biochemistry, 44, 8608-8619.
[O'Sullivan 2006] O'Sullivan, S.M.; McCarthy, R.M.; Vargo, M.A.; Colman, R.F.; Sheehan, D. Chemical modification at subunit 1 of rat kidney alpha class glutathione transferase with 2,3,5,6-tetrachloro-1,4-benzoquinone: close structural connectivity between glutathione conjugation activity and non-substrate ligand binding (2006), Biochem. Pharmacol., 71, 1629-1636.
[Hearne 2006] Hearne, J.L.; Colman, R.F. Catalytically active monomer of class mu glutathione transferase from rat (2006), Biochemistry, 45, 5974-5984.
[Letelier 2006] Letelier, M.E.; Martinez, M.; Gonzalez-Lira, V.; Faundez, M.; Aracena-Parks, P. Inhibition of cytosolic glutathione S-transferase activity from rat liver by copper (2006), Chem. Biol. Interact., 164, 39-48.
[Griswold 2006] Griswold, K.E.; Aiyappan, N.S.; Iverson, B.L.; Georgiou, G. The evolution of catalytic efficiency and substrate promiscuity in human theta class 1-1 glutathione transferase (2006), J. Mol. Biol., 364, 400-410.
[Cannady 2006] Cannady, E.A.; Chien, C.; Jones, T.M.; Borel, A.G. In vitro metabolism of the epoxide substructure of cryptophycins by cytosolic glutathione S-transferase: species differences and stereoselectivity (2006), Xenobiotica, 36, 659-670.
[Torres-Rivera 2008a] Torres-Rivera, A.; Landa, A. Glutathione transferases from parasites: a biochemical view (2008), Acta Trop., 105, 99-112.
[Kurtovic 2008a] Kurtovic, S.; Grehn, L.; Karlsson, A.; Hellman, U.; Mannervik, B. Glutathione transferase activity with a novel substrate mimics the activation of the prodrug azathioprine (2008), Anal. Biochem., 375, 339-344.
[Busenlehner 2007] Busenlehner, L.S.; Alander, J.; Jegerscoehld, C.; Holm, P.J.; Bhakat, P.; Hebert, H.; Morgenstern, R.; Armstrong, R.N. Location of substrate binding sites within the integral membrane protein microsomal glutathione transferase-1 (2007), Biochemistry, 46, 2812-2822.
[Kurtovic 2008b] Kurtovic, S.; Shokeer, A.; Mannervik, B. Diverging catalytic capacities and selectivity profiles with haloalkane substrates of chimeric alpha class glutathione transferases (2008), Protein Eng. Des. Sel., 21, 329-341.
[Alander 2009] Alander, J.; Lengqvist, J.; Holm, P.J.; Svensson, R.; Gerbaux, P.; Heuvel, R.H.; Hebert, H.; Griffiths, W.J.; Armstrong, R.N.; Morgenstern, R. Microsomal glutathione transferase 1 exhibits one-third-of-the-sites-reactivity towards glutathione (2009), Arch. Biochem. Biophys., 487, 42-48.
[Shokeer 2010] Shokeer, A.; Mannervik, B. Residue 234 is a master switch of the alternative-substrate activity profile of human and rodent theta class glutathione transferase T1-1 (2010), Biochim. Biophys. Acta, 1800, 466-473.
[Letelier 2010] Letelier, M.E.; Molina-Berrios, A.; Cortes-Troncoso, J.; Jara-Sandoval, J.A.; Mueller, A.; Aracena-Parks, P. Comparative effects of superoxide anion and hydrogen peroxide on microsomal and cytosolic glutathione S-transferase activities of rat liver (2010), Biol. Trace Elem. Res., 134, 203-211.
[Appiah-Opong 2009] Appiah-Opong, R.; Commandeur, J.N.; Istyastono, E.; Bogaards, J.J.; Vermeulen, N.P. Inhibition of human glutathione S-transferases by curcumin and analogues (2009), Xenobiotica, 39, 302-311.
[Imaizumi 2011] Imaizumi, N.; Aniya, Y. The role of a membrane-bound glutathione transferase in the peroxynitrite-induced mitochondrial permeability transition pore: formation of a disulfide-linked protein complex (2011), Arch. Biochem. Biophys., 516, 160-172.
[Fabrini 2011] Fabrini, R.; Bocedi, A.; Dawood, K.F.; Turella, P.; Stella, L.; Parker, M.W.; Pedersen, J.Z.; Federici, G.; Antonini, G.; Ricci, G. The extended catalysis of glutathione transferase (2011), FEBS Lett., 585, 341-345.
[Dobritzsch 2020] Dobritzsch, D.; Grancharov, K.; Hermsen, C.; Krauss, G.J.; Schaumloeffel, D. Inhibitory effect of metals on animal and plant glutathione transferases (2020), J. Trace Elem. Med. Biol., 57, 48-56 .
[Heydel 2019] Heydel, J.M.; Menetrier, F.; Belloir, C.; Canon, F.; Faure, P.; Lirussi, F.; Chavanne, E.; Saliou, J.M.; Artur, Y.; Canivenc-Lavier, M.C.; Briand, L.; Neiers, F. Characterization of rat glutathione transferases in olfactory epithelium and mucus (2019), PLoS ONE, 14, e0220259 .